MNXR166000: haloalkane dehalogenase

Reaction: a halide anion (MNXM727915) + a primary alcohol (MNXM730353) = 1-haloalkane (MNXM728271) + H2O (WATER)
Not balanced or not checked.
EC numbers: 3.8.1.5 (haloalkane dehalogenase)

The same reaction in each source database:
- Rhea 19081: 1-haloalkane + H2O = a halide anion + a primary alcohol + H(+)
